Pathway: chorismate biosynthesis
Organism: Shigella boydii serotype 18 (strain CDC 3083-94 / BS512)

Class: Metabolic intermediate biosynthesis

Sub-pathway: chorismate from D-erythrose 4-phosphate and phosphoenolpyruvate
Step 2 of 7: 3-dehydroquinate synthase, gene aroB (SbBS512_E3766), UniProt B2U3J5, EC 4.2.3.4
  7-phospho-2-dehydro-3-deoxy-D-arabino-heptonate = 3-dehydroquinate + phosphate [RHEA:21968]
  Cofactors: Co(2+), Zn(2+), NAD(+)
  Location: Cytoplasm
  Evidence for the pathway: by sequence model
Step 3 of 7: 3-dehydroquinate dehydratase, gene aroD (SbBS512_E1896), UniProt B2U2J7, EC 4.2.1.10
  3-dehydroquinate = 3-dehydroshikimate + H2O [RHEA:21096]
  Function: Involved in the third step of the chorismate pathway, which leads to the biosynthesis of aromatic amino acids. Catalyzes the cis-dehydration of 3-dehydroquinate (DHQ) and introduces the first double bond of the aromatic ring to yield 3-dehydroshikimate.
  Evidence for the pathway: by sequence model
Step 4 of 7: Shikimate dehydrogenase (NADP(+)), gene aroE (SbBS512_E3666), UniProt B2U2P9, EC 1.1.1.25
  shikimate + NADP(+) = 3-dehydroshikimate + NADPH + H(+) [RHEA:17737]
  Evidence for the pathway: by sequence model
Step 4 of 7: Quinate/shikimate dehydrogenase, gene ydiB (SbBS512_E1895), UniProt B2U2J6, EC 1.1.1.282
  L-quinate + NAD(+) = 3-dehydroquinate + NADH + H(+) [RHEA:22364]
  L-quinate + NADP(+) = 3-dehydroquinate + NADPH + H(+) [RHEA:18425]
  shikimate + NADP(+) = 3-dehydroshikimate + NADPH + H(+) [RHEA:17737]
  shikimate + NAD(+) = 3-dehydroshikimate + NADH + H(+) [RHEA:17741]
  Function: The actual biological function of YdiB remains unclear, nor is it known whether 3-dehydroshikimate or quinate represents the natural substrate. Catalyzes the reversible NAD-dependent reduction of both 3-dehydroshikimate (DHSA) and 3-dehydroquinate to yield shikimate (SA) and quinate, respectively. It can use both NAD or NADP for catalysis, however it has higher catalytic efficiency with NAD.
  Evidence for the pathway: by sequence model
Step 5 of 7: Shikimate kinase 1, gene aroK (SbBS512_E3767), UniProt B2U3J6, EC 2.7.1.71
  shikimate + ATP = 3-phosphoshikimate + ADP + H(+) [RHEA:13121]
  Cofactors: Mg(2+)
  Location: Cytoplasm
  Function: Catalyzes the specific phosphorylation of the 3-hydroxyl group of shikimic acid using ATP as a cosubstrate.
  Evidence for the pathway: by sequence model
Step 5 of 7: Shikimate kinase 2, gene aroL (SbBS512_E0305), UniProt B2U3Z0, EC 2.7.1.71
  shikimate + ATP = 3-phosphoshikimate + ADP + H(+) [RHEA:13121]
  Cofactors: Mg(2+)
  Location: Cytoplasm
  Evidence for the pathway: by sequence model
Step 6 of 7: 3-phosphoshikimate 1-carboxyvinyltransferase, gene aroA (SbBS512_E2420), UniProt B2TUH3, EC 2.5.1.19
  3-phosphoshikimate + phosphoenolpyruvate => 5-O-(1-carboxyvinyl)-3-phosphoshikimate + phosphate [RHEA:21256]
  Location: Cytoplasm
  Function: Catalyzes the transfer of the enolpyruvyl moiety of phosphoenolpyruvate (PEP) to the 5-hydroxyl of shikimate-3-phosphate (S3P) to produce enolpyruvyl shikimate-3-phosphate and inorganic phosphate.
  Evidence for the pathway: by sequence model
Step 7 of 7: Chorismate synthase, gene aroC (SbBS512_E2707), UniProt B2TWB1, EC 4.2.3.5
  5-O-(1-carboxyvinyl)-3-phosphoshikimate = chorismate + phosphate [RHEA:21020]
  Cofactors: FMNH2
  Function: Catalyzes the anti-1,4-elimination of the C-3 phosphate and the C-6 proR hydrogen from 5-enolpyruvylshikimate-3-phosphate (EPSP) to yield chorismate, which is the branch point compound that serves as the starting substrate for the three terminal pathways of aromatic amino acid biosynthesis. This reaction introduces a second double bond into the aromatic ring system.
  Evidence for the pathway: by sequence model
